Regulon: AnsR regulon
Organism: Streptomyces scabiei 87.22
Source: RegPrecise 3
Regulator type: Transcription factor
Size: 3 genes in 1 operons
Method: comparative genomics reconstruction; positions are relative to the first gene's start codon
Biological process: Aspartate utilization; Asparagine degradation
Regulator family: GntR/Others
Regulator locus tag: SCAB_83551
Regulog: AnsR - Streptomycetaceae

Regulated operons:
- ansR-ansP-ansA. Site: ACCTGTCAGACAGCC at -50 (score 5.7). Genes: ansR (SCAB_83551): L-asparagine operon repressor, GntR family; ansP (SCAB_83561): L-asparagine permease; ansA (SCAB_83571): L-asparaginase (EC 3.5.1.1).
